A biosynthetic gene cluster
Organism: Streptomyces sp. CNB091 (NCBI taxon 1169156)
Biosynthetic class: NRPS, Type I; PKS
Locus: NZ_KB899004.1, positions 101033-137766
Annotation: completeness unknown, quality questionable.

Genes, in cluster order
- D581_RS0125465 (WP_018960012.1): cytochrome d ubiquinol oxidase subunit II
- D581_RS01000000137710 (WP_018960013.1): cytochrome ubiquinol oxidase subunit I
- D581_RS0125475 (WP_018960014.1): LysR substrate-binding domain-containing protein. predicted role: regulatory
- D581_RS0125480 (WP_018960015.1): fatty acyl-AMP ligase. predicted role: biosynthetic, additional; domain order CAL_domain
- ccrA (D581_RS0125485, WP_018960016.1): crotonyl-CoA carboxylase/reductase. predicted role: biosynthetic, additional; domain order PKS_ER; EC 1.3.1.85
- D581_RS01000000137715 (WP_018960017.1): type I polyketide synthase. predicted role: biosynthetic; domain order PKS_KS - PKS_AT
- D581_RS0125495 (WP_018960018.1): aldo/keto reductase. predicted role: biosynthetic, additional
- D581_RS01000000137720 (WP_018960019.1): alpha/beta fold hydrolase. predicted role: biosynthetic, additional; domain order Thioesterase
- D581_RS01000000137725 (WP_018960020.1): type I polyketide synthase. predicted role: biosynthetic; domain order PKS_KS(Hybrid-KS) - PCP
- D581_RS0125510 (WP_018960021.1): phosphopantetheine-binding protein. predicted role: biosynthetic, additional; domain order PCP
- D581_RS0125515 (WP_018960022.1): aldehyde dehydrogenase family protein. predicted role: biosynthetic, additional; domains Aldedh
- D581_RS0125520 (WP_018960023.1): hypothetical protein. predicted role: biosynthetic, additional; domain order AMP-binding
- D581_RS01000000137730 (WP_199787837.1): hypothetical protein. predicted role: biosynthetic, additional; domains thio_amide
- D581_RS0125530 (WP_018960025.1): FAD-binding protein. predicted role: biosynthetic, additional
- D581_RS01000000137735 (WP_063738219.1): amino acid adenylation domain-containing protein. predicted role: biosynthetic, additional; domain order AMP-binding
- phzG (D581_RS0125540, WP_018960027.1): phenazine biosynthesis FMN-dependent oxidase PhzG. EC 1.10.3.16
- D581_RS0125545 (WP_018960028.1): PhzF family phenazine biosynthesis isomerase
- D581_RS0125550 (WP_018960029.1): phenazine-specific anthranilate synthase component I. predicted role: biosynthetic, additional
- D581_RS0125555 (WP_018960030.1): isochorismatase family protein. predicted role: biosynthetic, additional
- D581_RS0125560 (WP_018960031.1): 3-deoxy-7-phosphoheptulonate synthase. EC 2.5.1.54
- D581_RS0125565 (WP_018960032.1): PhzA/PhzB family protein. predicted role: biosynthetic; domains phzB
- D581_RS0125570 (WP_018960033.1): ketoacyl-ACP synthase III family protein. predicted role: biosynthetic; domains ksIII
- D581_RS01000000137740 (WP_018960034.1): phosphopantetheine-binding protein. predicted role: biosynthetic, additional; domain order PP-binding
- D581_RS0125580 (WP_018960035.1): LuxR C-terminal-related transcriptional regulator. predicted role: regulatory
- D581_RS0125585 (WP_158688635.1): class I SAM-dependent methyltransferase. predicted role: biosynthetic, additional; domains PCMT; EC 2.1.1.-
- D581_RS0125590 (WP_018960037.1): MFS transporter. predicted role: transport
- D581_RS0125595 (WP_018960038.1): FAD-dependent oxidoreductase. predicted role: biosynthetic, additional; domains DAO
- D581_RS0125600 (WP_018960039.1): TetR/AcrR family transcriptional regulator. predicted role: regulatory

Assembly line
Modules named Unk have no recorded position, so they may be out of order or listed twice.
Module Unk01 on D581_RS0125520 (NRPS type1): adenylation selecting phenazine-1,6-dicarboxylic acid, phenazine-1-carboxylic acid [Structure-based inference]
Module Unk02 on D581_RS01000000137735 (NRPS type1): adenylation selecting N-formylglycine, N-formylalanine [Knock-out studies; Mass spectrometry]

References: PMID 30853419

This cluster makes streptophenazine B, streptophenazine C, streptophenazine F, streptophenazine G and 1 more (MIBiG BGC0002010).

Compounds
- streptophenazine B: bioactivity: antibacterial
- streptophenazine C: bioactivity: antibacterial
- streptophenazine F: bioactivity: antibacterial
- streptophenazine G: bioactivity: antibacterial
- streptophenazine H: bioactivity: antibacterial